SFTPC
Organism: Homo sapiens

Complexes listed under this subunit:
- SFTPC x6 [PDB; PDB:8ox2, PDB:2yad]